dihydroisotanshinone I
Homo sapiens, Comparative Toxicogenomics Database, MeSH C046825

Dihydroisotanshinone I results in decreased activity of protein:
- CYP2C19 (PMID 25686904)
